Coq5, coenzyme Q5 homolog, methyltransferase (yeast) (Mus musculus)

Lipid-related gene in the LIPID MAPS Proteome Database (LMP005837). Gene ID 52064. UniProt Q9CXI0.

Synonyms: 1810014G04Rik; D5Ertd33e
Alternate names: 2-methoxy-6-polyprenyl-1,4-benzoquinol methylase, mitochondrial; ubiquinone biosynthesis methyltransferase COQ5, mitochondrial
Map Location: 5 F 5 56.03 cM
EC Number: 2.1.1.201
Catalytic Activity: S-adenosyl-L-methionine + 2-methoxy-6-all- trans-polyprenyl-1,4-benzoquinol = S-adenosyl-L-homocysteine + 6- methoxy-3-methyl-2-all-trans-polyprenyl-1,4-benzoquinol.
Function: Methyltransferase required for the conversion of 2- polyprenyl-6-methoxy-1,4-benzoquinol (DDMQH2) to 2-polyprenyl-3- methyl-6-methoxy-1,4-benzoquinol (DMQH2). {ECO:0000250}.
Pathway: Cofactor biosynthesis; ubiquinone biosynthesis.
Similarity: Belongs to the class I-like SAM-binding methyltransferase superfamily. UbiE family. {ECO:0000305}.
Subcellular Location: Mitochondrion {ECO:0000250}.
KEGG pathways: Metabolic pathways; Ubiquinone and other terpenoid-quinone biosynthesis
Reactome pathways: Ubiquinol biosynthesis
GO function: methyltransferase activity (IEA)
GO process: ubiquinone biosynthetic process (IEA)
GO component: mitochondrion (IDA)
Domains: S-adenosyl-L-methionine-dependent methyltransferase; UbiE/COQ5 methyltransferase; UbiE/COQ5 methyltransferase, conserved site